Left side:
- 3,3',5-triiodo-L-thyronine [3,3',5-triiodo-L-thyronine zwitterion] (outside): CHEBI:533015; formula C15H12I3NO4, charge 0; SMILES [NH3+][C@@H](Cc1cc(I)c(Oc2ccc(O)c(I)c2)c(I)c1)C(=O)[O-]
- L-glutamate [L-glutamate(1−)] (inside): CHEBI:29985; formula C5H8NO4, charge -1; SMILES [NH3+][C@@H](CCC(=O)[O-])C(=O)[O-]
Right side:
- 3,3',5-triiodo-L-thyronine [3,3',5-triiodo-L-thyronine zwitterion] (inside): CHEBI:533015; formula C15H12I3NO4, charge 0; SMILES [NH3+][C@@H](Cc1cc(I)c(Oc2ccc(O)c(I)c2)c(I)c1)C(=O)[O-]
- L-glutamate [L-glutamate(1−)] (outside): CHEBI:29985; formula C5H8NO4, charge -1; SMILES [NH3+][C@@H](CCC(=O)[O-])C(=O)[O-]
Reaction SMILES (left to right): [NH3+][C@@H](CC1=CC(I)=C(OC2=CC(I)=C(O)C=C2)C(I)=C1)C(=O)[O-].[NH3+][C@@H](CCC(=O)[O-])C(=O)[O-]>>[NH3+][C@@H](CC1=CC(I)=C(OC2=CC(I)=C(O)C=C2)C(I)=C1)C(=O)[O-].[NH3+][C@@H](CCC(=O)[O-])C(=O)[O-]
Status: approved, transport across a membrane, chemically balanced.

Enzymes curated in Swiss-Prot (3 proteins, 3 organisms):
- Homo sapiens (Human): SLCO4A1, Solute carrier organic anion transporter family member 4A1 (Q96BD0; physiological direction left-to-right; experimental; PMID:30343886)
- Mus musculus (Mouse): Slco4a1, Solute carrier organic anion transporter family member 4A1 (Q8K078; physiological direction left-to-right; by similarity)
- Rattus norvegicus (Rat): Slco4a1, Solute carrier organic anion transporter family member 4A1 (Q99N01; physiological direction left-to-right; by similarity)

Literature: PMID:30343886, PMID:11316767

These participants make up RHEA:72299: 3,3',5-triiodo-L-thyronine(out) + L-glutamate(in) = 3,3',5-triiodo-L-thyronine(in) + L-glutamate(out)
